EC 1.3.1.28: 2,3-dihydro-2,3-dihydroxybenzoate dehydrogenase (BRENDA)
Reaction: (2S,3S)-2,3-dihydro-2,3-dihydroxybenzoate + NAD+ = 2,3-Dihydroxybenzoate + NADH + H+
Class: Oxidoreductases > Acting on the CH-CH group of donors > With NAD+ or NADP+ as acceptor
Synonyms: 2,3-DHB dehydrogenase, 2,3-dihydro-2,3-dihydroxybenzoic acid dehydrogenase, cbxG, Cold shock protein CSI14, dehydrogenase, 2,3-dihydro-2,3-dihydroxybenzoate, EC 1.1.1.109, EntA
BRENDA pathways: enterobactin biosynthesis
KEGG pathways: Biosynthesis of secondary metabolites
MetaCyc pathways: 2,3-dihydroxybenzoate biosynthesis

Young, I.G.; Gibson, F. Regulation of the enzymes involved in the biosynthesis of 2,3-dihydroxybenzoic acid in Aerobacter aerogenes and Escherichia coli (1969), Biochim. Biophys. Acta, 177, 401-411.
Organisms: Klebsiella aerogenes
Cofactors: NAD+ (absolutely required)
Specific activity: 0.0046 µmol/min/mg (enzyme activity in crude extracts of cells grown in the presence of 0.002 mM iron, enzyme is repressed by high iron concentrations)
Stability: unstable after chromatography on DEAE cellulose

Nahlik, M.S.; Fleming, T.P.; McIntosh, M.A. Cluster of genes controlling synthesis and activation of 2,3-dihydroxybenzoic acid in production of enterobactin in Escherichia coli (1987), J. Bacteriol., 169, 4163-4170.
Organisms: Escherichia coli
Subunits: x * 26000, deduced from nucleotide sequence
Molecular weight: 26000 Da (x * 26000, deduced from nucleotide sequence)

Sakaitani, M.; Rusnak, F.; Quinn, N.R.; Tu, C.; Frigo, R.B.; Berchtold, G.A.; Walsh, C.T. Mechanistic studies on trans-2,3-dihydro-2,3-dihydroxybenzoate dehydrogenase (Ent A) in the biosynthesis of the iron chelator enterobactin (1990), Biochemistry, 29, 6789-6798.
Organisms: Escherichia coli
Reaction and mechanism: (2S,3S)-2,3-dihydro-2,3-dihydroxybenzoate + NAD+ = 2,3-dihydroxybenzoate + NADH + H+ (enzyme functions as an alcohol dehydrogenase which oxidizes the C3-hydroxylgroup of the substrate, the transient intermediate 2-hydroxy-3-oxo-4,6-cyclohexadiene-1-carboxylate undergoes rapid aromatization to give 2,3-dihydroxybenzoate)
Substrates and products: (2S,3S)-2,3-dihydro-2,3-dihydroxybenzoate + NAD+ <=> 2,3-dihydroxybenzoate + NADH + H+; 2-cyclohexen-1-ol + NAD+ <=> 1-oxo-2-cyclohexene + NADH; 3-hydroxy-4-cyclohexene-1-carboxylate <=> 3-oxo-4-cyclohexene-1-carboxylate + NADH (reversible only with 3-keto compounds, not with 2-keto compounds); cis-1,3-cyclohexadiene-5,6-diol + NAD+ <=> ?; cis-3,5-cyclohexadiene-1,2-diol + NAD+ <=> ?; cis-3-hydroxy-4-cyclohexene-1-carboxylate + NAD+ <=> 3-oxo-4-cyclohexene-1-carboxylate + NADH + H+; cis-3-hydroxy-cyclohexane-1-carboxylate + NAD+ <=> 3-oxo-cyclohexane-1-carboxylate + NADH; methyl 2,3-dihydro-2,3-dihydroxybenzoate + NAD+ <=> ?; methyl-2,3-dihydro-3-hydroxybenzoate + NAD+ <=> 3-hydroxybenzoate + NADH; methyl-3-hydroxy-1,4-cyclohexadien-1-carboxylate + NAD+ <=> 3-hydroxybenzoate + NADH; trans-1,3-cyclohexadiene-5,6-diol + NAD+ <=> ?; trans-2,3-dihydro-2,3-dihydroxybenzoate + NAD+ => 2,3-dihydroxybenzoate + NADH; trans-3-hydroxy-2-cyclohexene-1-carboxylate + NAD+ <=> ?; trans-3-hydroxy-cyclohexane-1-carboxylate + NAD+ <=> 3-oxo-cyclohexane-1-carboxylate + NADH; trans-3-hydroxycyclohexane-1-carboxylic acid + NAD+ <=> 3-oxo-cyclohexane-1-carboxylate + NADH + H+
Inhibitors (-): cis-2-hydroxy-3-cyclohexen-1-carboxylate; cis-2-hydroxycyclohexane-1-carboxylate; trans-2-hydroxycyclohexane-1-carboxylate
Ki: 1.4 mM for cis-2-hydroxy-3-cyclohexen-1-carboxylate; 2.3 mM for trans-2-hydroxycyclohexane-1-carboxylate; 3.3 mM for cis-2-hydroxycyclohexane-1-carboxylate
KM: 0.26 mM for methyl 2,3-dihydro-2,3-dihydroxybenzoate; 0.3 mM for (2S,3S)-2,3-dihydro-2,3-dihydroxybenzoate; 1.7 mM for methyl-3-hydroxy-1,4-cyclohexadiene-1-carboxylate; 1.9 mM for trans-3-hydroxy-2-cyclohexene-1-carboxylate; 2.8 mM for cis-3-hydroxy-4-cyclohexene-1-carboxylate; 4.1 mM for cis-3-hydroxycyclohexane-1-carboxylic acid; 16.5 mM for trans-3,5-cyclohexadiene-1,2-diol; 25.2 mM for trans-3-hydroxycyclohexane-1-carboxylic acid; 83.3 mM for 2-Cyclohexen-1-ol; 168 mM for cis-3,5-cyclohexadiene-1,2-diol
kcat: 0.733 s-1 for trans-3-hydroxycyclohexane-1-carboxylic acid; 1 s-1 for 2-Cyclohexen-1-ol; 1 s-1 for trans-3,5-cyclohexadiene-1,2-diol; 3 s-1 for methyl-3-hydroxy-1,4-cyclohexadiene-1-carboxylate; 5 s-1 for trans-3-hydroxy-2-cyclohexene-1-carboxylate; 5 s-1 for cis-3-hydroxycyclohexane-1-carboxylic acid; 16.7 s-1 for cis-3,5-cyclohexadiene-1,2-diol; 17.5 s-1 for methyl 2,3-dihydro-2,3-dihydroxybenzoate; 23 s-1 for cis-3-hydroxy-4-cyclohexene-1-carboxylate; 92.5 s-1 for trans-2,3-dihydro-2,3-dihydroxy-benzoate
Specific activity: 66 µmol/min/mg

Liu, J.; Duncan, K.; Walsh, C.T Nucleotide sequence of a cluster of Escherichia coli enterobactin biosynthesis genes: identification of entA and purification of its product 2,3-dihydro-2,3-dihydroxybenzoate dehydrogenase (1989), J. Bacteriol., 171, 791-798.
Organisms: Escherichia coli
Substrates and products: (2S,3S)-2,3-dihydro-2,3-dihydroxybenzoate + NAD+ <=> 2,3-dihydroxybenzoate + NADH + H+
Cofactors: NAD+
kcat: 25.3 s-1 for (2S,3S)-2,3-dihydro-2,3-dihydroxybenzoate
Specific activity: 58 µmol/min/mg
Subunits: octamer (8 * 26249-26253, deduced from nucleotide sequence)
Molecular weight: 210000 Da (gel filtration)

Engesser, K.H.; Rubio, M.A.; Ribbons, D.W. Bacterial metabolism of side chain fluorinated aromatics: cometabolism of 4-trifluoromethyl(TFM)-benzoate by 4-isopropylbenzoate grown Pseudomonas putida JT strains (1988), Arch. Microbiol., 149, 198-206.
Organisms: Pseudomonas putida, Pseudomonas putida JT
Protein: JT strains [Pseudomonas putida, Pseudomonas putida JT]
Substrates and products: 4-isopropyl-2,3-dihydroxybenzoate + NAD+ -> ? [Pseudomonas putida, Pseudomonas putida JT]; 4-trifluoromethyl-2,3-dihydro-2,3-dihydroxybenzoate + NAD+ -> 4-trifluoromethyl-2,3-dihydroxybenzoate + NADH (low turnover) [Pseudomonas putida, Pseudomonas putida JT]
Inhibitors (-): 4-Trifluoromethyl-2,3-dihydro-2,3-dihydroxybenzoate (competitive inhibition) [Pseudomonas putida]
Ki: 0.012 mM for 4-Trifluoromethyl-2,3-dihydro-2,3-dihydroxybenzoate [Pseudomonas putida]
KM: 0.017 mM for 4-isopropyl-2,3-dihydroxybenzoate [Pseudomonas putida]; 0.037 mM for NAD+ (substrate 4-isopropyl-2,3-dihydroxybenzoate) [Pseudomonas putida]

Schrodt Nahlik, M.; Brickman, T.J.; Ozenberger, B.A.; McIntosh, M.A. Nucleotide sequence and transcriptional organization of the Escherichia coli enterobactin biosynthesis cistrons entB and entA (1989), J. Bacteriol., 171, 784-790.
Organisms: Escherichia coli
Substrates and products: trans-2,3-dihydro-2,3-dihydroxybenzoate + NAD+ -> 2,3-dihydroxybenzoate + NADH (genetic results suggest that the enzyme may also have isochorismate synthase activity)
Subunits: octamer (8 * 26249-26253, deduced from nucleotide sequence)

Sundlov, J.A.; Garringer, J.A.; Carney, J.M.; Reger, A.S.; Drake, E.J.; Duax, W.L.; Gulick, A.M. Determination of the crystal structure of EntA, a 2,3-dihydro-2,3-dihydroxybenzoic acid dehydrogenase from Escherichia coli (2006), Acta Crystallogr. Sect. D, D62, 734-740.
Organisms: Escherichia coli, Escherichia coli JM109
Subunits: tetramer [Escherichia coli]
Crystal structure: to 2.0 A resolution by hanging-drop method [Escherichia coli]
Cloning: into vector pET15b and expressed in Escherichia coli BL21(DE3) [Escherichia coli]
Purification: by two IMAC chromatography steps [Escherichia coli]
Names used: 2,3-dihydro-2,3-dihydroxybenzoic acid dehydrogenase [Escherichia coli]; EntA [Escherichia coli]

Khalil, S.; Pawelek, P.D. Enzymatic adenylation of 2,3-dihydroxybenzoate is enhanced by a protein-protein interaction between Escherichia coli 2,3-dihydro-2,3-dihydroxybenzoate dehydrogenase (EntA) and 2,3-dihydroxybenzoate-AMP ligase (EntE) (2011), Biochemistry, 50, 533-545.
Organisms: Escherichia coli
Subunits: enzyme can form a specific complex with 2,3-dihydroxybenzoate-AMP ligase EntE. Cross-linked product with a molecular mass of more than 250 kDa, suggesting a complex stoichiometry of one EntA tetramer and four EntE monomers. Addition of a 4-fold excess of EntA to an EntE assay mixture results in a 6fold stimulation of EntE activity; enzyme undergoes concentration-dependent dimer-tetramer self-association with a KD value of 12.3 microM, analytical ultracentrifugation
Names used: EntA

Losada, A.A.; Cano-Prieto, C.; Garcia-Salcedo, R.; Brana, A.F.; Mendez, C.; Salas, J.A.; Olano, C. Caboxamycin biosynthesis pathway and identification of novel benzoxazoles produced by cross-talk in Streptomyces sp. NTK 937 (2017), Microb. Biotechnol., 10, 873-885.
Organisms: Streptomyces sp. NTK 937
Natural substrates and products: (2S,3S)-2,3-dihydro-2,3-dihydroxybenzoate + NAD+ -> 2,3-dihydroxybenzoate + NADH + H+
Cofactors: NAD+
Names used: cbxG